Dut (MGI:MGI:1346051)
Organism: Mus musculus
Type: Gene Ontology causal activity model

Other statements:
- Dut (located in mitochondrion (part of brain)) [PMID 14651853]
- Dut (located in mitochondrion (part of liver)) [PMID 14651853]
- Dut (located in mitochondrion (part of metanephros)) [PMID 14651853]
- Dut (located in mitochondrion) [PMID 18614015]